Vmn1r29 (MGI:MGI:2148523)
GO-CAM causal activity model. Organism: Mus musculus.

Annotated activities:
- Vmn1r29 acts causally upstream of or within sensory perception of chemical stimulus [PMID 11116090]
- Vmn1r29 has signaling receptor activity [PMID 11116090]